Pathway figure: Molecular components and pathways of BMP signaling
Paper: Bone morphogenic protein signaling in spinal cord injury. Nadia Al-Sammarraie, et al. Neuroimmunol Neuroinflamm. ;8:53-63. PMC8052099, F1
Automatic matches of the figure's words to Mus musculus gene names (unchecked): Mp, Bmpr2, Smad7, Smad4, Smad6

Caption: Molecular components and pathways of BMP signaling. The BMP signaling is initiated by the binding of BMP ligands to BMPR1 and BMPR2. In the canonical pathway, BMP receptors phosphorylate Smad1/5/8, which can bind to Co-Smad4 and are translocated to the nucleus to regulate the expression of target genes. In the non-canonical pathways, BMP receptors activate non-Smad pathways. Termination of BMP signaling is achieved by noggin, Smad6, and/or Smad7. BMP: bone morphogenic protein; BMPR: BMP receptor
